Progranulin, lysosomal regulation and neurodegenerative disease
Progranulin, lysosomal regulation and neurodegenerative disease. Aimee W. Kao, et al. Nat Rev Neurosci. 2017 Jun;18(6):325-333. PMC6040832, F2

Progranulin has been described as a secreted protein that undergoes endocytosis and intracellular trafficking to reach the lysosomes in microglia, neurons and tumour cells. a | In wild-type cells, progranulin is present in the Golgi apparatus and is secreted probably via the secretory pathway. Another structurally related protein, prosaposin, heterodimerizes with progranulin, and regulates the transport and secretion of progranulin. Once released in the extracellular space, progranulin undergoes sortilin-mediated endocytosis to reach the lysosome via a mechanism that is poorly understood. Another alternative and highly plausible mechanism for progranulin to reach the lysosome is through the recycling endosome, multivesicular body (MVB), late endosome and eventually to early lysosome. The transcription of GRN (which encodes progranulin) and of many lysosomal genes is under the control of the transcription factor TFEB. b | In the absence of progranulin, mouse Grn−/−microglia show an expansion in the size of the late endosome and early lysosome but no defect in the expression of sortilin. Consistent with these findings, transcriptomic profiling in different regions of Grn−/−mouse brain, including the cerebral cortex, hippocampus and cerebellum, shows age-dependent increases in the expression of genes related to lysosomal functions and to the innate immune system, including a marked increase the production of complement proteins, C1qa and C3 products, by microglia. For reasons that are not entirely clear, loss of progranulin increases the transcriptional activity of TFEB, which promotes a marked upregulation of lysosomal genes. As a consequence, Grn−/−microglia and neurons exhibit features of lysosomal storage disease. Interestingly, over-expression of granulins can also lead to similar lysosomal defects. These results support the idea that a delicate balance of progranulin and granulin is crucial for the proper formation and function of lysosomes. ER, endoplasmic reticulum.

Text mining of the figure suggests these Homo sapiens genes: C3, C1QA, TFEB
Text mining of the figure suggests these Mus musculus genes: C3, C1qa, Tfeb
